L-threonine degradation via oxydo-reductase pathway in Idiomarina loihiensis (strain ATCC BAA-735 / DSM 15497 / L2-TR)

Class: Amino-acid degradation

Sub-pathway: glycine from L-threonine
Step 1 of 2: L-threonine 3-dehydrogenase, gene tdh (IL0269), UniProt Q5QUN8, EC 1.1.1.103
  L-threonine + NAD(+) = (2S)-2-amino-3-oxobutanoate + NADH + H(+) [RHEA:13161]
  Cofactors: Zn(2+)
  Location: Cytoplasm
  Function: Catalyzes the NAD(+)-dependent oxidation of L-threonine to 2-amino-3-ketobutyrate.
  Evidence for the pathway: by sequence model
